Parental RHC reverses ischemia-induced changes in rod phototransduction pathway proteins
Intermittent Hypoxia Promotes Functional Neuroprotection from Retinal Ischemia in Untreated First-Generation Offspring: Proteomic Mechanistic Insights. Jarrod C. Harman, et al. Invest Ophthalmol Vis Sci. 2020 Sep;61(11):15. PMC7488620, F7

Parental RHC reverses ischemia-induced changes in rod phototransduction pathway proteins. Displayed is the IPA version of the phototransduction canonical pathway for Comparison 1 (upper panel) and Comparison 2 (lower panel) (see for Comparison 3 for this same canonical). Proteins and their isoforms responsible for generating an electrical response to light are arranged anatomically relative to the rod outer segment (the section of the photoreceptor containing disks full of the photosensitive pigment rhodopsin and other molecules involved in the visual transduction process), as well as the channels and molecular mediators of the so-called dark current that maintain the rod in a depolarized state in the absence of light. The heat map shows the directional FC, by comparison, for each protein in the canonical, ranked by expression FC for C1. Note that many of the proteins that are downregulated (green) in the ischemic retinae of F1 mice from control parents (Comparison 1) are either no longer downregulated or even upregulated (red) in the ischemic retinae of F1 mice from RHC-treated parents (Comparison 2). A tabulated version of this canonical is provided with the fold changes and P values for each protein in the canonical and each respective comparison.

Text mining of the figure suggests these Homo sapiens genes: RHO, PDE6B, GUCY2D, PDC, GUCY2F, RGS9, GUCA1B, GNB1, SAG, CNGA1, ARR3, RCVRN, GNAT2, GUCY1B1, PRKACA, GNGT2, PDE6D, PRKACB, GNB3, PDE6C, GUCY1A1, OPN1SW, GNAT1, GNB5
Text mining of the figure suggests these Mus musculus genes: Od, Rho, Pde6b, Gucy2d, Pdc, Gucy2f, Rgs9, Guca1b, Gnb1, Sag, Cnga1, Arr3, Grk1, Rcvrn, Gnat2, Gucy1b1, Prkaca, Naca, Gngt2, Pde6d, Prkacb, Gnb3, Pde6c, Guca1a, Gucy1a1, Opn1sw, Gnb5, Rgs9bp
